Reaction: S-adenosyl-L-homocysteine (MNXM1102167) + H(+) (MNXM1) + a 5-methyluracil54 in tRNA (MNXM728423) = S-adenosyl-L-methionine (MNXM1363767) + a uracil747 in 23S rRNA (MNXM14414)
Mass and charge balanced.
Compounds:
- S-adenosyl-L-homocysteine (MNXM1102167; chebi:57856), C14H20N6O5S, charge 0, SMILES NC1=NC=NC2=C1N=CN2[C@@H]1O[C@H](CSCC[C@H]([NH3+])C(=O)[O-])[C@@H](O)[C@H]1O
- H(+) (MNXM1; mnx:PROTON), H, charge 1, SMILES [H+]
- a 5-methyluracil54 in tRNA (MNXM728423; metacycM:tRNA-containing-5Me-uridine54), C10H12N2O12P2*2, charge -2, SMILES [*]OP(=O)([O-])OC[C@H]1O[C@@H](N2C=C(C)C(=O)NC2=O)[C@H](O)[C@@H]1OP(=O)([O-])O[*]
- S-adenosyl-L-methionine (MNXM1363767; chebi:59789), C15H23N6O5S, charge 1, SMILES C[S+](CC[C@H]([NH3+])C(=O)[O-])C[C@H]1O[C@@H](N2C=NC3=C2N=CN=C3N)[C@H](O)[C@@H]1O
- a uracil747 in 23S rRNA (MNXM14414; metacycM:23S-rRNA-uracil-747), C9H10N2O12P2*2, charge -2, SMILES [*]OP(=O)([O-])OC[C@H]1O[C@@H](N2C=CC(=O)NC2=O)[C@H](O)[C@@H]1OP(=O)([O-])O[*]

The same reaction in each source database:
- MetaCyc: S-adenosyl-L-methionine + a uracil747 in 23S rRNA => a 5-methyluracil747 in 23S rRNA + S-adenosyl-L-homocysteine + H+

Names: 23S rRNA (uracil(747)-C(5))-methyltransferase
EC numbers: 2.1.1.189 (23S rRNA (uracil(747)-C(5))-methyltransferase)
Source identifiers: MetaCyc RXN-11600
MetaNetX MNXR117040
